S-adenosyl-L-methionine:[protein]-L-arginine N-methyltransferase
KEGG reaction R11216

Equation
S-Adenosyl-L-methionine + Protein-L-arginine <=> S-Adenosyl-L-homocysteine + Protein N(omega)-methyl-L-arginine

Compounds
* S-Adenosyl-L-methionine (C00019, C15H22N6O5S)
* S-Adenosyl-L-homocysteine (C00021, C14H20N6O5S)
* Protein-L-arginine (C00613, C7H13N5O2R2)
* Protein N(omega)-methyl-L-arginine (C04143, C8H15N5O2R2)

Substrate-product pairs
* S-Adenosyl-L-methionine / S-Adenosyl-L-homocysteine (RC00003)
* Protein-L-arginine / Protein N(omega)-methyl-L-arginine (RC02120)

Enzymes
* type I protein arginine methyltransferase (EC 2.1.1.319)
* type II protein arginine methyltransferase (EC 2.1.1.320)
* type III protein arginine methyltransferase (EC 2.1.1.321)

Orthologs
* type II protein arginine methyltransferase (PRMT5, HSL7, K02516): human PRMT5; budding yeast HSL7; Arabidopsis SKB1
* type I protein arginine methyltransferase (CARM1, PRMT4, K05931): human CARM1; Arabidopsis PRMT4B, PRMT4A
* type I protein arginine methyltransferase (PRMT1, K11434): human PRMT1; budding yeast HMT1; Arabidopsis PRMT10, PRMT1A, PRMT11
* type I protein arginine methyltransferase (PRMT2, K11435): human PRMT2
* type I protein arginine methyltransferase (PRMT3, K11436): human PRMT3; Arabidopsis PRMT3
* type I protein arginine methyltransferase (PRMT6, K11437): human PRMT6; Arabidopsis PRMT6
* type III protein arginine methyltransferase (PRMT7, K11438): human PRMT7; Arabidopsis PRMT7
* type I protein arginine methyltransferase (PRMT8, K11439): human PRMT8
* type II protein arginine methyltransferase (PRMT9, K19737): human PRMT9

Comment
* subsequently R11217 (2.1.1.319)
* subsequently R11218 (2.1.1.320)

Cross-references
* RHEA: 48103
